Relations of Homo sapiens BATF3 in Comparative Toxicogenomics Database, through Pathway Commons
Gene-to-gene relations here were derived automatically, often by joining two papers through a shared chemical. They need not mean that one gene acts on the other.

BATF3 has its expression controlled by NOG [PMID 27188386].
BATF3 is affected by BKM120 [PMID 36139627]; FR900359 [PMID 37730182]; N-Nitrosopyrrolidine [PMID 32234424]; O-methyleugenol [PMID 32234424]; aflatoxin B1 [PMID 22100608, 32234424]; aldehyde [PMID 25014914]; all-trans-retinoic acid [PMID 23724009]; benzo[a]pyrene [PMID 21871943, 27901495, 30453624, 32234424]; benzoates [PMID 29472718]; bisphenol A [PMID 31601247]; butanal [PMID 26079696]; cisplatin [PMID 21791302]; copper(II) sulfate [PMID 19549813]; diallyl trisulfide [PMID 34995734]; disodium selenite [PMID 18175754]; dorsomorphin [PMID 27188386]; entinostat [PMID 27188386]; ethyl methanesulfonate [PMID 23649840]; fulvestrant [PMID 31601247]; lead(0) [PMID 28903495]; methyl methanesulfonate [PMID 23649840]; nickel atom [PMID 25583101]; panobinostat [PMID 21791302]; paracetamol [PMID 29067470]; pentanal [PMID 26079696].
BATF3 is affected by perfluorooctanoic acid [PMID 36326898]; phenobarbital [PMID 19159669]; propanal [PMID 26079696]; sotorasib [PMID 36139627]; sulforaphane [PMID 31838189]; temozolomide [PMID 31758290]; trametinib [PMID 36139627]; valproic acid [PMID 19101580, 21427059, 23179753, 24935251, 25979313, 26272509 and 2 more].